Pseudomonas aeruginosa Suppresses Host Immunity by Activating the DAF-2 Insulin-Like Signaling Pathway in Caenorhabditis elegans
Pseudomonas aeruginosa Suppresses Host Immunity by Activating the DAF-2 Insulin-Like Signaling Pathway in Caenorhabditis elegans . Eric A. Evans, et al. PLoS Pathog. 2008 Oct;4(10):e1000175. PMC2568960, F7

PA14 infection causes an insulin agonist-mediated activation of DAF-2, which likely involves expression of ins-7. Upon DAF-2 activation, several serine-threonine kinases phorphorylate DAF-16, causing the transcription factor to be retained in the cytoplasm and inhibiting its transcriptional-regulatory activity. Consequently, DAF-2–regulated gene expression is affected, causing the downregulation of immune defense genes such as lys-7 and thn-2. Germline signaling and heat shock regulate DAF-16 in parallel to the effect of PA14 and DAF-2 activity. DAF-2 and DAF-16 may function in a network with other signaling components to affect the expression of DAF-2-regulated genes including spp-1.

Candidate Caenorhabditis elegans genes, from OCR of the figure and alias matching: daf-2, daf-16, spp-1, thn-2, lys-7
